Reactions and enzymes of one metabolic pathway
-  (EC 1.13.11); 3-carboxyethylcatechol 2,3-dioxygenase (EC 1.13.11.16) [Escherichia coli K-12 mhpB]: 3-propylcatechol + O2 = 2-hydroxy-6-oxonona-2,4-dienoate
   note: natural substrates
   ids: MetaCyc RXN-13154; SABIO-RK 15166; BRENDA BS260805
-  (EC 1.14.13); 2-hydroxybiphenyl 3-monooxygenase (EC 1.14.13.44): 2-propylphenol + NADH + O2 = 1,2-dihydroxy-3-propylbenzene + NAD+ + H2O
   note: natural substrates
   ids: MetaCyc RXN-13151; BRENDA BS288330
-  (EC 3.7.1): 2-hydroxy-6-oxo-nona-2,4-dienoate + H2O = butanoate + (2Z)-2-hydroxypenta-2,4-dienoate + H+
   note: natural substrates
   ids: MetaCyc RXN-13157
Gene names in square brackets are Swiss-Prot proteins with that EC number.

Pathway: 2-propylphenol degradation (MetaCyc pathway; reactions matched in BKMS-react)